EC 1.7.1.7: GMP reductase

Other names: guanosine 5'-monophosphate oxidoreductase; guanosine 5'-monophosphate reductase; guanosine 5'-phosphate reductase; guanosine monophosphate reductase; guanylate reductase; NADPH:GMP oxidoreductase (deaminating); NADPH:guanosine-5'-phosphate oxidoreductase (deaminating)
Class: Oxidoreductases (EC 1.-.-.-) > Acting on other nitrogenous compounds as donors (EC 1.7.-.-) > With NAD(+) or NADP(+) as acceptor (EC 1.7.1.-)
Reaction catalysed:
- IMP + NH4(+) + NADP(+) = GMP + NADPH + 2 H(+)
Rhea reactions: IMP + NH4(+) + NADP(+) = GMP + NADPH + 2 H(+) (RHEA:17185)
Comments:
- Formerly EC 1.6.6.8.
Cofactors recorded on its proteins: a monovalent cation (5)
Pathways recorded on its proteins:
- Purine metabolism; IMP biosynthesis via salvage pathway (5)

Swiss-Prot proteins (198 in 196 organisms):
- Acidovorax ebreus (strain TPSY) (Diaphorobacter sp. (strain TPSY)): guaC (B9ME75)
- Acidovorax sp. (strain JS42): guaC (A1WB23)
- Aeromonas hydrophila subsp. hydrophila (strain ATCC 7966 / DSM 30187 / BCRC 13018 / CCUG 14551 / JCM 1027 / KCTC 2358 / NCIMB 9240 / NCTC 8049): guaC (A0KN65)
- Aeromonas salmonicida (strain A449): guaC (A4SJY8)
- Albidiferax ferrireducens (strain ATCC BAA-621 / DSM 15236 / T118) (Rhodoferax ferrireducens): guaC (Q21U05)
- Aliivibrio fischeri (strain ATCC 700601 / ES114) (Vibrio fischeri): guaC (Q5DZN1)
- Aliivibrio fischeri (strain MJ11) (Vibrio fischeri): guaC (B5EUG3)
- Aliivibrio salmonicida (strain LFI1238) (Vibrio salmonicida (strain LFI1238)): guaC (B6ERC3)
- Ascaris suum (Pig roundworm) (Ascaris lumbricoides): P27442
- Bacillus anthracis: guaC (Q81JJ9)
- Bacillus cereus (strain ATCC 10987 / NRS 248): guaC (Q72WY4)
- Bacillus cereus (strain ATCC 14579 / DSM 31 / CCUG 7414 / JCM 2152 / NBRC 15305 / NCIMB 9373 / NCTC 2599 / NRRL B-3711): guaC (Q814I1)
- Bacillus cereus (strain ZK / E33L): guaC (Q630E8)
- Bacillus licheniformis (strain ATCC 14580 / DSM 13 / JCM 2505 / CCUG 7422 / NBRC 12200 / NCIMB 9375 / NCTC 10341 / NRRL NRS-1264 / Gibson 46): guaC (Q65LF6)
- Bacillus subtilis (strain 168): guaC (O05269)
- Bacillus thuringiensis (strain Al Hakam): guaC (A0RLN5)
- Bacillus thuringiensis subsp. konkukian (strain 97-27): guaC (Q6HAI0)
- Bacillus velezensis (strain DSM 23117 / BGSC 10A6 / LMG 26770 / FZB42) (Bacillus amyloliquefaciens subsp. plantarum): guaC (A7Z8C3)
- Bos taurus (Bovine): GMPR2 (Q32L93)
- Buchnera aphidicola subsp. Acyrthosiphon pisum (strain 5A): guaC (B8D903)
- Buchnera aphidicola subsp. Acyrthosiphon pisum (strain APS) (Acyrthosiphon pisum symbiotic bacterium): guaC (P57300)
- Buchnera aphidicola subsp. Acyrthosiphon pisum (strain Tuc7): guaC (B8D7A8)
- Buchnera aphidicola subsp. Baizongia pistaciae (strain Bp): guaC (P59443)
- Buchnera aphidicola subsp. Schizaphis graminum (strain Sg): guaC (Q8K9U0)
- Caenorhabditis elegans: gmpr-1 (O16294)
- Chromobacterium violaceum (strain ATCC 12472 / DSM 30191 / JCM 1249 / CCUG 213 / NBRC 12614 / NCIMB 9131 / NCTC 9757 / MK): guaC (Q7NTY1)
- Citrobacter koseri (strain ATCC BAA-895 / CDC 4225-83 / SGSC4696): guaC (A8ALJ2)
- Clostridium acetobutylicum (strain ATCC 824 / DSM 792 / JCM 1419 / IAM 19013 / LMG 5710 / NBRC 13948 / NRRL B-527 / VKM B-1787 / 2291 / W): guaC (Q97DK4)
- Delftia acidovorans (strain DSM 14801 / SPH-1): guaC (A9BNR6)
- Edwardsiella ictaluri (strain 93-146): guaC (C5B9H0)
- Enterobacter sp. (strain 638): guaC (A4W6K6)
- Enterococcus faecalis (strain ATCC 700802 / V583): guaC (Q831S1)
- Escherichia coli (strain 55989 / EAEC): guaC (B7LFX2)
- Escherichia coli (strain ATCC 8739 / DSM 1576 / NBRC 3972 / NCIMB 8545 / WDCM 00012 / Crooks): guaC (B1IQN5)
- Escherichia coli (strain K12 / DH10B): guaC (B1XC80)
- Escherichia coli (strain K12 / MC4100 / BW2952): guaC (C4ZRJ8)
- Escherichia coli (strain K12): guaC (P60560)
- Escherichia coli (strain SE11): guaC (B6HZ81)
- Escherichia coli (strain SMS-3-5 / SECEC): guaC (B1LG40)
- Escherichia coli (strain UTI89 / UPEC): guaC (Q1RG92)
- Escherichia coli O127:H6 (strain E2348/69 / EPEC): guaC (B7UIF3)
- Escherichia coli O139:H28 (strain E24377A / ETEC): guaC (A7ZHJ5)
- Escherichia coli O157:H7: guaC (Q8X984)
- Escherichia coli O157:H7 (strain EC4115 / EHEC): guaC (B5YZD9)
- Escherichia coli O17:K52:H18 (strain UMN026 / ExPEC): guaC (B7N7X5)
- Escherichia coli O1:K1 / APEC: guaC (A1A7E7)
- Escherichia coli O45:K1 (strain S88 / ExPEC): guaC (B7MAM6)
- Escherichia coli O6:H1 (strain CFT073 / ATCC 700928 / UPEC): guaC (P60561)
- Escherichia coli O6:K15:H31 (strain 536 / UPEC): guaC (Q0TLN6)
- Escherichia coli O7:K1 (strain IAI39 / ExPEC): guaC (B7NI65)
- Escherichia coli O8 (strain IAI1): guaC (B7M145)
- Escherichia coli O81 (strain ED1a): guaC (B7MNW1)
- Escherichia coli O9:H4 (strain HS): guaC (A7ZW55)
- Escherichia fergusonii (strain ATCC 35469 / DSM 13698 / CCUG 18766 / IAM 14443 / JCM 21226 / LMG 7866 / NBRC 102419 / NCTC 12128 / CDC 0568-73): guaC (B7LWQ6)
- Exiguobacterium artemiae (strain DSM 17290 / CCUG 55495 / CIP 109462 / JCM 13490 / 255-15) (Exiguobacterium sibiricum): guaC (B1YH73)
- Exiguobacterium sp. (strain ATCC BAA-1283 / AT1b): guaC (C4L088)
- Helicobacter pylori (strain ATCC 700392 / 26695) (Campylobacter pylori): guaC (O25525)
- Helicobacter pylori (strain DSM 105292 / G27): guaC (B5Z7L6)
- Helicobacter pylori (strain HPAG1): guaC (Q1CT17)
- Helicobacter pylori (strain J99 / ATCC 700824) (Campylobacter pylori J99): guaC (Q9ZKZ2)
- Helicobacter pylori (strain Shi470): guaC (B2USX4)
- Homo sapiens (Human): GMPR (P36959), GMPR2 (Q9P2T1)
- Klebsiella pneumoniae subsp. pneumoniae (strain ATCC 700721 / MGH 78578): guaC (A6T4P6)
- Klebsiella variicola (strain 342) (Klebsiella pneumoniae): guaC (B5Y1T3)
- Lacticaseibacillus casei (strain BL23) (Lactobacillus casei): guaC (B3WCK9)
- Lacticaseibacillus paracasei (strain ATCC 334 / BCRC 17002 / CCUG 31169 / CIP 107868 / KCTC 3260 / NRRL B-441) (Lactobacillus paracasei): guaC (Q03AR1)
- Lactiplantibacillus plantarum (strain ATCC BAA-793 / NCIMB 8826 / WCFS1) (Lactobacillus plantarum): guaC (Q88SV5)
- Lactobacillus acidophilus (strain ATCC 700396 / NCK56 / N2 / NCFM): guaC (Q5FHY3)
- Lactobacillus delbrueckii subsp. bulgaricus (strain ATCC 11842 / DSM 20081 / BCRC 10696 / JCM 1002 / NBRC 13953 / NCIMB 11778 / NCTC 12712 / WDCM 00102 / Lb 14): guaC (Q1GBV3)
- Lactobacillus delbrueckii subsp. bulgaricus (strain ATCC BAA-365 / Lb-18): guaC (Q04CB0)
- Lactobacillus gasseri (strain ATCC 33323 / DSM 20243 / BCRC 14619 / CIP 102991 / JCM 1131 / KCTC 3163 / NCIMB 11718 / NCTC 13722 / AM63): guaC (Q045S8)
- Lactobacillus johnsonii (strain CNCM I-12250 / La1 / NCC 533): guaC (P60565)
- Lactococcus lactis subsp. cremoris (strain MG1363): guaC (A2RL29)
- Lactococcus lactis subsp. cremoris (strain SK11): guaC (Q02Z38)
- Lactococcus lactis subsp. lactis (strain IL1403) (Streptococcus lactis): guaC (Q9CGF1)
- Latilactobacillus sakei subsp. sakei (strain 23K) (Lactobacillus sakei subsp. sakei): guaC (Q38YF0)
- Leishmania donovani: GMPR (E9BDA8)
- Leishmania major: GMPR (Q4QEB3)
- Leptothrix cholodnii (strain ATCC 51168 / LMG 8142 / SP-6) (Leptothrix discophora (strain SP-6)): guaC (B1XWM8)
- Levilactobacillus brevis (strain ATCC 367 / BCRC 12310 / CIP 105137 / JCM 1170 / LMG 11437 / NCIMB 947 / NCTC 947) (Lactobacillus brevis): guaC (Q03TT0)
- Ligilactobacillus salivarius (strain UCC118) (Lactobacillus salivarius): guaC (Q1WT04)
- Lysinibacillus sphaericus (strain C3-41): guaC (B1HNS5)
- Mesoplasma florum (strain ATCC 33453 / NBRC 100688 / NCTC 11704 / L1) (Acholeplasma florum): guaC (Q6F1U6)
- Mus musculus (Mouse): Gmpr (Q9DCZ1), Gmpr2 (Q99L27)
- Mycobacterium bovis (strain ATCC BAA-935 / AF2122/97): guaB1 (P65173)
- Mycobacterium leprae (strain TN): guaB1 (O32912)
- Mycobacterium tuberculosis (strain ATCC 25618 / H37Rv): guaB1 (P9WKI3)
- Mycobacterium tuberculosis (strain CDC 1551 / Oshkosh): guaB1 (P9WKI2)
- Mycolicibacterium smegmatis (strain ATCC 700084 / mc(2)155) (Mycobacterium smegmatis): guaB1 (A0QYE8)
- Mycoplasma mycoides subsp. mycoides SC (strain CCUG 32753 / NCTC 10114 / PG1): guaC (Q6MUI1)
- Oceanobacillus iheyensis (strain DSM 14371 / CIP 107618 / JCM 11309 / KCTC 3954 / HTE831): guaC (Q8ERJ2)
- Oenococcus oeni (strain ATCC BAA-331 / PSU-1): guaC (Q04GD9)
- Onchocerca volvulus: gmr-1 (Q9NJD8)
- Paracidovorax citrulli (strain AAC00-1) (Acidovorax citrulli): guaC (A1TNF7)
- Pediococcus pentosaceus (strain ATCC 25745 / CCUG 21536 / LMG 10740 / 183-1w): guaC (Q03GJ0)
- Photobacterium profundum (strain SS9): guaC (Q6LGK4)
- Phytophthora infestans (Potato late blight agent) (Botrytis infestans): P59075
- Polaromonas naphthalenivorans (strain CJ2): guaC (A1VMA8)
- Polaromonas sp. (strain JS666 / ATCC BAA-500): guaC (Q12CT8)
- Rattus norvegicus (Rat): Gmpr (Q9Z244)
- Salmonella agona (strain SL483): guaC (B5F7X8)
- Salmonella arizonae (strain ATCC BAA-731 / CDC346-86 / RSK2980): guaC (A9MQA3)
- Salmonella choleraesuis (strain SC-B67): guaC (Q57TB5)
- Salmonella dublin (strain CT_02021853): guaC (B5FI86)
- Salmonella enteritidis PT4 (strain P125109): guaC (B5R2N9)
- Salmonella gallinarum (strain 287/91 / NCTC 13346): guaC (B5RH79)
- Salmonella heidelberg (strain SL476): guaC (B4TJA0)
- Salmonella newport (strain SL254): guaC (B4SU63)
- Salmonella paratyphi A (strain AKU_12601): guaC (B5BLD7)
- Salmonella paratyphi A (strain ATCC 9150 / SARB42): guaC (Q5PDH8)
- Salmonella paratyphi B (strain ATCC BAA-1250 / SPB7): guaC (A9MZN3)
- Salmonella paratyphi C (strain RKS4594): guaC (C0Q5K1)
- Salmonella schwarzengrund (strain CVM19633): guaC (B4TXJ0)
- Salmonella typhi: guaC (Q8Z9F9)
- Salmonella typhimurium (strain LT2 / SGSC1412 / ATCC 700720): guaC (Q8ZRT5)
- Serratia proteamaculans (strain 568): guaC (A8G9U1)
- Shewanella halifaxensis (strain HAW-EB4): guaC (B0TQE1)
- Shewanella pealeana (strain ATCC 700345 / ANG-SQ1): guaC (A8HAF6)
- Shigella boydii serotype 18 (strain CDC 3083-94 / BS512): guaC (B2U2A9)
- Shigella boydii serotype 4 (strain Sb227): guaC (Q326D1)
- Shigella dysenteriae serotype 1 (strain Sd197): guaC (Q32JY8)
- Shigella flexneri: guaC (Q83SM9)
- Shigella flexneri serotype 5b (strain 8401): guaC (Q0T894)
- Shigella sonnei (strain Ss046): guaC (Q3Z5Q5)
- Shouchella clausii (strain KSM-K16) (Alkalihalobacillus clausii): guaC (Q5WD10)
- Staphylococcus aureus (strain COL): guaC (Q5HG83)
- Staphylococcus aureus (strain JH1): guaC (A6U1F7)
- Staphylococcus aureus (strain JH9): guaC (A5ISL9)
- Staphylococcus aureus (strain MRSA252): guaC (Q6GH69)
- Staphylococcus aureus (strain MSSA476): guaC (Q6G9M1)
- Staphylococcus aureus (strain MW2): guaC (P60564)
- Staphylococcus aureus (strain Mu3 / ATCC 700698): guaC (A7X1Z1)
- Staphylococcus aureus (strain Mu50 / ATCC 700699): guaC (P60562)
- Staphylococcus aureus (strain N315): guaC (P60563)
- Staphylococcus aureus (strain NCTC 8325 / PS 47): guaC (Q2FYU4)
- Staphylococcus aureus (strain Newman): guaC (A6QGN9)
- Staphylococcus aureus (strain USA300): guaC (Q2FH96)
- Staphylococcus aureus (strain bovine RF122 / ET3-1): guaC (Q2YXS9)
- Staphylococcus carnosus (strain TM300): guaC (B9DP67)
- Staphylococcus epidermidis (strain ATCC 12228 / FDA PCI 1200): guaC (Q8CPC9)
- Staphylococcus epidermidis (strain ATCC 35984 / DSM 28319 / BCRC 17069 / CCUG 31568 / BM 3577 / RP62A): guaC (Q5HPK5)
- Staphylococcus haemolyticus (strain JCSC1435): guaC (Q4L646)
- Staphylococcus saprophyticus subsp. saprophyticus (strain ATCC 15305 / DSM 20229 / NCIMB 8711 / NCTC 7292 / S-41): guaC (Q49XD2)
- Streptococcus agalactiae serotype III (strain NEM316): guaC (Q8E578)
- Streptococcus agalactiae serotype Ia (strain ATCC 27591 / A909 / CDC SS700): guaC (Q3K110)
- Streptococcus agalactiae serotype V (strain ATCC BAA-611 / 2603 V/R): guaC (Q8DZL4)
- Streptococcus equi subsp. equi (strain 4047): guaC (C0MAM1)
- Streptococcus equi subsp. zooepidemicus (strain H70): guaC (C0MF02)
- Streptococcus gordonii (strain Challis / ATCC 35105 / BCRC 15272 / CH1 / DL1 / V288): guaC (A8AXD6)
- Streptococcus pneumoniae (strain 70585): guaC (C1C7M7)
- Streptococcus pneumoniae (strain ATCC 700669 / Spain 23F-1): guaC (B8ZJR9)
- Streptococcus pneumoniae (strain ATCC BAA-255 / R6): guaC (Q8DPJ7)
- Streptococcus pneumoniae (strain CGSP14): guaC (B2IPN4)
- Streptococcus pneumoniae (strain Hungary19A-6): guaC (B1IC44)
- Streptococcus pneumoniae (strain JJA): guaC (C1CEK5)
- Streptococcus pneumoniae (strain P1031): guaC (C1CKY8)
- Streptococcus pneumoniae (strain Taiwan19F-14): guaC (C1CR55)
- Streptococcus pneumoniae serotype 19F (strain G54): guaC (B5E4Y3)
- Streptococcus pneumoniae serotype 2 (strain D39 / NCTC 7466): guaC (Q04K71)
- Streptococcus pneumoniae serotype 4 (strain ATCC BAA-334 / TIGR4): guaC (Q97QG5)
- Streptococcus pyogenes serotype M1: guaC (Q99ZQ1)
- Streptococcus pyogenes serotype M12 (strain MGAS2096): guaC (Q1JBS5)
- Streptococcus pyogenes serotype M12 (strain MGAS9429): guaC (Q1JLQ8)
- Streptococcus pyogenes serotype M18 (strain MGAS8232): guaC (Q8P129)
- Streptococcus pyogenes serotype M2 (strain MGAS10270): guaC (Q1JGV8)
- Streptococcus pyogenes serotype M28 (strain MGAS6180): guaC (Q48TL6)
- Streptococcus pyogenes serotype M3 (strain ATCC BAA-595 / MGAS315): guaC (P0DB90)
- Streptococcus pyogenes serotype M3 (strain SSI-1): guaC (P0DB91)
- Streptococcus pyogenes serotype M4 (strain MGAS10750): guaC (Q1J6M7)
- Streptococcus pyogenes serotype M49 (strain NZ131): guaC (B5XLI1)
- Streptococcus pyogenes serotype M5 (strain Manfredo): guaC (A2REI5)
- Streptococcus pyogenes serotype M6 (strain ATCC BAA-946 / MGAS10394): guaC (Q5XC75)
- Streptococcus suis (strain 05ZYH33): guaC (A4VUJ2)
- Streptococcus suis (strain 98HAH33): guaC (A4W0T4)
- Streptococcus uberis (strain ATCC BAA-854 / 0140J): guaC (B9DS39)
- Tolumonas auensis (strain DSM 9187 / NBRC 110442 / TA 4): guaC (C4LAB3)
- Variovorax paradoxus (strain S110): guaC (C5CT60)
- Verminephrobacter eiseniae (strain EF01-2): guaC (A1WIJ3)
- Vibrio atlanticus (strain LGP32) (Vibrio splendidus (strain Mel32)): guaC (B7VS90)
- Vibrio campbellii (strain ATCC BAA-1116): guaC (A7N204)
- Vibrio cholerae serotype O1 (strain ATCC 39315 / El Tor Inaba N16961): guaC (Q9KMW9)
- Vibrio cholerae serotype O1 (strain ATCC 39541 / Classical Ogawa 395 / O395): guaC (A5EYL9)
- Vibrio cholerae serotype O1 (strain M66-2): guaC (C3LUL9)
- Vibrio parahaemolyticus serotype O3:K6 (strain RIMD 2210633): guaC (Q87H06)
- Vibrio vulnificus (strain CMCP6): guaC (Q8D632)
- Vibrio vulnificus (strain YJ016): guaC (Q7MD57)
- Yersinia enterocolitica serotype O:8 / biotype 1B (strain NCTC 13174 / 8081): guaC (A1JJK8)
- Yersinia pestis: guaC (Q8ZBI2)
- Yersinia pestis (strain Pestoides F): guaC (A4TPS6)
- Yersinia pestis bv. Antiqua (strain Angola): guaC (A9R1J4)
- Yersinia pestis bv. Antiqua (strain Antiqua): guaC (Q1C3T0)
- Yersinia pestis bv. Antiqua (strain Nepal516): guaC (Q1CLY8)
- Yersinia pseudotuberculosis serotype I (strain IP32953): guaC (Q66EJ0)
- Yersinia pseudotuberculosis serotype IB (strain PB1/+): guaC (B2K4G3)
- Yersinia pseudotuberculosis serotype O:1b (strain IP 31758): guaC (A7FM52)
- Yersinia pseudotuberculosis serotype O:3 (strain YPIII): guaC (B1JK64)
